MNXR201660: reaction in the MetaNetX namespace

Reaction: diphosphate (MNXM11) + preaspterpenacid acid I (MNXM1377559) = (2E,6E,10E,14E)-geranylfarnesyl diphosphate (MNXM732668) + H2O (WATER)
Mass and charge balanced.
Compounds:
- diphosphate (MNXM11; chebi:33019), HO7P2, charge -3, SMILES [H]OP(=O)([O-])OP(=O)([O-])[O-]
- preaspterpenacid acid I (MNXM1377559; chebi:191389), C25H42O, charge 0, SMILES CC(C)[C@H]1CC[C@]2(C)C[C@@H]3[C@@H](C)CC[C@@]45[C@@H](CC[C@@H]4C)[C@]5(C)[C@@]3(O)C[C@@H]12
- (2E,6E,10E,14E)-geranylfarnesyl diphosphate (MNXM732668; chebi:57907), C25H41O7P2, charge -3, SMILES CC(C)=CCC/C(C)=C/CC/C(C)=C/CC/C(C)=C/CC/C(C)=C/COP(=O)([O-])OP(=O)([O-])[O-]
- H2O (WATER; mnx:WATER), H2O, charge 0, SMILES [H]O[H]

The same reaction in each source database:
- Rhea 71995: (2E,6E,10E,14E)-geranylfarnesyl diphosphate + H2O = preaspterpenacid acid I + diphosphate
